Pathway figure: Exosome-mediated bidirectional loop linking ER stress to chronic gut inflammation
Paper: Endoplasmic reticulum stress and exosomes secretion in the pathogenesis of inflammatory bowel disease: a concise summary of research findings. Ashiq Shibili P, et al. Front Pharmacol. 2025 Nov 26;16(NA). PMC12689314, F4
Text mining of the figure suggests these Homo sapiens genes: ORMDL3, ARG2, ATF6

Caption: Exosome-mediated bidirectional loop linking ER stress to chronic gut inflammation. Inflammatory cytokines and genetic mutations (XBP1, ORMDL3, ARG2) trigger ER stress in intestinal epithelial cells, activating the unfolded protein response (UPR) through PERK, IRE1, and ATF6 pathways. Persistent ER stress induces CHOP-mediated apoptosis and barrier dysfunction, while also promoting exosome release enriched with GRP78, CHOP, ceramides, and miR-23a. These exosomes propagate inflammation, activate immune cells, and transmit ER stress to neighboring cells, thereby sustaining chronic IBD
